Pathway figure: Schematic of PIK3CA structure and “hot-spot” mutations observed in human cancers
Paper: The Phosphoinositide 3-Kinase Pathway in Human Cancer: Genetic Alterations and Therapeutic Implications. Alexandre Arcaro, et al. Curr Genomics. 2007 Aug;8(5):271-306. PMC2652403, F2
Candidate Homo sapiens genes, from OCR of the figure and alias matching: KRAS, HRAS, NRAS, C2

Caption: Schematic of PIK3CA structure and “hot-spot” mutations observed in human cancers. Cancer-specific mutations are clustered in the helical and catalytic domain of p100α.Several mutations have been reported in human solid tumors for PIK3CA, the gene that encodes the catalytic subunit p110α of PI3K. High frequency of missense mutations is observed at the amino acid residues E542, E545 and H1047.
